Riboflavin biosynthesis in Anaeromyxobacter sp. (strain K)

Class: Cofactor biosynthesis

Sub-pathway: riboflavin from 2-hydroxy-3-oxobutyl phosphate and 5-amino-6-(D-ribitylamino)uracil
Step 1 of 2: 6,7-dimethyl-8-ribityllumazine synthase, gene ribH (AnaeK_2831), UniProt B4UIM2, EC 2.5.1.78
  (2S)-2-hydroxy-3-oxobutyl phosphate + 5-amino-6-(D-ribitylamino)uracil = 6,7-dimethyl-8-(1-D-ribityl)lumazine + phosphate + 2 H2O + H(+) [RHEA:26152]
  Function: Catalyzes the formation of 6,7-dimethyl-8-ribityllumazine by condensation of 5-amino-6-(D-ribitylamino)uracil with 3,4-dihydroxy-2-butanone 4-phosphate. This is the penultimate step in the biosynthesis of riboflavin.
  Evidence for the pathway: by sequence model
